Olfr722 (MGI:MGI:3030556)
Organism: Mus musculus
Type: Gene Ontology causal activity model

Annotated activities:
- Or4n5 acts causally upstream of or within G protein-coupled receptor signaling pathway [PMID 14611657]
- Or4n5 acts causally upstream of or within sensory perception of smell [PMID 14611657]
- Or4n5 has olfactory receptor activity [PMID 14611657]
Other statements:
- Or4n5 (located in membrane) [PMID 14611657]